Adult Rat Left Ventricular Myocyte Model, 2001 (CellML model, repository ModellingWebLab/weblab-fc)

Publication: PMID 11720973

This CellML version of the model represents the epicardial cell. In addition to the formulation given by the paper and the author's later Corrections document, the IStim current has been adjusted to produce 1 Hz stimulations for 10 seconds.
ABSTRACT: Mathematical models were developed to reconstruct the action potentials (AP) recorded in epicardial and endocardial myocytes isolated from the adult rat left ventricle. The main goal was to obtain additional insight into the ionic mechanisms responsible for the transmural AP heterogeneity. The simulation results support the hypothesis that the smaller density and the slower reactivation kinetics of the Ca(2+)-independent transient outward K(+) current (I(t)) in the endocardial myocytes can account for the longer action potential duration (APD), and more prominent rate dependence in that cell type. The larger density of the Na(+) current (I(Na)) in the endocardial myocytes results in a faster upstroke (dV/dt(max)). This, in addition to the smaller magnitude of I(t), is responsible for the larger peak overshoot of the simulated endocardial AP. The prolonged APD in the endocardial cell also leads to an enhanced amplitude of the sustained K(+) current (I(ss)), and a larger influx of Ca(2+) ions via the L-type Ca(2+) current (I(CaL)). The latter results in an increased sarcoplasmic reticulum (SR) load, which is mainly responsible for the higher peak systolic value of the Ca(2+) transient [Ca(2+)](i), and the resultant increase in the Na(+)-Ca(2+) exchanger (I(NaCa)) activity, associated with the simulated endocardial AP. In combination, these calculations provide novel, quantitative insights into the repolarization process and its naturally occurring transmural variations in the rat left ventricle.
The original paper reference is cited below:
A Mathematical Model of Action Potential Heterogeneity in Adult Rat Left Ventricular Myocytes, Sandeep V. Pandit, Robert B. Clark, Wayne R. Giles and Semahat S. Demir, 2001, Biophysical Journal, 81, 3029-3051.PubMed ID: 11720973

Component membrane
  values: V = -80.5015 millivolt, R = 8314.5 millijoule per mole kelvin, T = 295 kelvin, F = 96487 coulomb per mole, Cm = 0.0001 microF, stim_start = 0.1 second, stim_end = 10 second, stim_period = 1 second, stim_duration = 0.005 second, stim_amplitude = -0.6 nanoA
  i_Stim = {stim_amplitude if time >= stim_start and time <= stim_end and time - stim_start - floor((time - stim_start) / stim_period) * stim_period <= stim_duration; otherwise 0}
  d(V)/dtime = (-(i_Na + i_Ca_L + i_t + i_ss + i_f + i_K1 + i_B + i_NaK + i_NaCa + i_Ca_P + i_Stim)) / Cm
Component sodium_current
  values: g_Na = 0.8 microS, shift_INa_inact = 0 millivolt, perc_reduced_inact_for_IpNa = 0
  E_Na = R * T / F * ln(Na_o / Na_i)
  i_Na = g_Na * m^3 * h * j * (V - E_Na)
Component sodium_current_m_gate
  values: m = 0.00416411
  m_max = 1 / (1 + exp((V + 45) / (-6.5)))
  tau_m = 0.00136 / (0.32 * (V + 47.13) / (1 - exp((-0.1) * (V + 47.13))) + 0.08 * exp((-V) / 11))
  d(m)/dtime = (m_max - m) / tau_m
Component sodium_current_h_gate
  values: h = 0.673561
  h_max = 1 * (1 - perc_reduced_inact_for_IpNa / 100) / (1 + exp((V + 76.1 - shift_INa_inact) / 6.07)) + perc_reduced_inact_for_IpNa / 100
  tau_h = {0.0004537 * (1 + exp((-(V + 10.66 - shift_INa_inact)) / 11.1)) if V >= -40; otherwise 0.00349 / (0.135 * exp((-(V + 80 - shift_INa_inact)) / 6.8) + 3.56 * exp(0.079 * (V - shift_INa_inact)) + 310000 * exp(0.35 * (V - shift_INa_inact)))}
  d(h)/dtime = (h_max - h) / tau_h
Component sodium_current_j_gate
  values: j = 0.672936
  j_max = 1 * (1 - perc_reduced_inact_for_IpNa / 100) / (1 + exp((V + 76.1 - shift_INa_inact) / 6.07)) + perc_reduced_inact_for_IpNa / 100
  tau_j = {0.01163 * (1 + exp((-0.1) * (V + 32 - shift_INa_inact))) / exp((-2.535e-07) * V) if V >= -40; otherwise 0.00349 / ((V + 37.78) / (1 + exp(0.311 * (V + 79.23))) * ((-127140) * exp(0.2444 * (V - shift_INa_inact)) - 3.474e-05 * exp((-0.04391) * (V - shift_INa_inact))) + 0.1212 * exp((-0.01052) * (V - shift_INa_inact)) / (1 + exp((-0.1378) * (V + 40.14))))}
  d(j)/dtime = (j_max - j) / tau_j
Component L_type_Ca_channel
  values: g_Ca_L = 0.031 microS, E_Ca_L = 65 millivolt
  i_Ca_L = g_Ca_L * d * ((0.9 + Ca_inact / 10) * f_11 + (0.1 - Ca_inact / 10) * f_12) * (V - E_Ca_L)
Component L_type_Ca_channel_d_gate
  values: d = 2.17108e-06
  d_max = 1 / (1 + exp((V + 15.3) / (-5)))
  tau_d = 0.00305 * exp((-0.0045) * (V + 7)^2) + 0.00105 * exp((-0.002) * (V - 18)^2) + 0.00025
  d(d)/dtime = (d_max - d) / tau_d
Component L_type_Ca_channel_f_11_gate
  values: f_11 = 0.999953
  f_11_max = 1 / (1 + exp((V + 26.7) / 5.4))
  tau_f_11 = 0.105 * exp(-((V + 45) / 12)^2) + 0.04 / (1 + exp((-V + 25) / 25)) + 0.015 / (1 + exp((V + 75) / 25)) + 0.0017
  d(f_11)/dtime = (f_11_max - f_11) / tau_f_11
Component L_type_Ca_channel_f_12_gate
  values: f_12 = 0.999953
  f_12_max = 1 / (1 + exp((V + 26.7) / 5.4))
  tau_f_12 = 0.041 * exp(-((V + 47) / 12)^2) + 0.08 / (1 + exp((V + 55) / (-5))) + 0.015 / (1 + exp((V + 75) / 25)) + 0.0017
  d(f_12)/dtime = (f_12_max - f_12) / tau_f_12
Component L_type_Ca_channel_Ca_inact_gate
  values: Ca_inact = 0.99131, tau_Ca_inact = 0.009 second
  Ca_inact_max = 1 / (1 + Ca_ss / 0.01)
  d(Ca_inact)/dtime = (Ca_inact_max - Ca_inact) / tau_Ca_inact
Component Ca_independent_transient_outward_K_current
  values: g_t = 0.035 microS, a = 0.886, b = 0.114
  E_K = R * T / F * ln(K_o / K_i)
  i_t = g_t * r * (a * s + b * s_slow) * (V - E_K)
Component Ca_independent_transient_outward_K_current_r_gate
  values: r = 0.00219152
  r_max = 1 / (1 + exp((V + 10.6) / (-11.42)))
  tau_r = 1 / (45.16 * exp(0.03577 * (V + 50)) + 98.9 * exp((-0.1) * (V + 38)))
  d(r)/dtime = (r_max - r) / tau_r
Component Ca_independent_transient_outward_K_current_s_gate
  values: s = 0.984254
  s_max = 1 / (1 + exp((V + 45.3) / 6.8841))
  tau_s = 0.35 * exp(-((V + 70) / 15)^2) + 0.035
  d(s)/dtime = (s_max - s) / tau_s
Component Ca_independent_transient_outward_K_current_s_slow_gate
  values: s_slow = 0.64212
  s_slow_max = 1 / (1 + exp((V + 45.3) / 6.8841))
  tau_s_slow = 3.7 * exp(-((V + 70) / 30)^2) + 0.035
  d(s_slow)/dtime = (s_slow_max - s_slow) / tau_s_slow
Component steady_state_outward_K_current
  values: g_ss = 0.007 microS
  i_ss = g_ss * r_ss * s_ss * (V - E_K)
Component steady_state_outward_K_current_r_ss_gate
  values: r_ss = 0.00290717
  r_ss_max = 1 / (1 + exp((V + 11.5) / (-11.82)))
  tau_r_ss = 10 / (45.16 * exp(0.03577 * (V + 50)) + 98.9 * exp((-0.1) * (V + 38)))
  d(r_ss)/dtime = (r_ss_max - r_ss) / tau_r_ss
Component steady_state_outward_K_current_s_ss_gate
  values: s_ss = 0.314277
  s_ss_max = 1 / (1 + exp((V + 87.5) / 10.3))
  tau_s_ss = 2.1
  d(s_ss)/dtime = (s_ss_max - s_ss) / tau_s_ss
Component inward_rectifier
  values: g_K1 = 0.024 microS
  i_K1 = (48 / (exp((V + 37) / 25) + exp((V + 37) / (-25))) + 10) * 0.001 / (1 + exp((V - (E_K + 76.77)) / (-17))) + g_K1 * (V - (E_K + 1.73)) / ((1 + exp(1.613 * F * (V - (E_K + 1.73)) / (R * T))) * (1 + exp((K_o - 0.9988) / (-0.124))))
Component hyperpolarisation_activated_current
  values: g_f = 0.00145 microS, f_Na = 0.2
  f_K = 1 - f_Na
  i_f_Na = g_f * y * f_Na * (V - E_Na)
  i_f_K = g_f * y * f_K * (V - E_K)
  i_f = i_f_Na + i_f_K
Component hyperpolarisation_activated_current_y_gate
  values: y = 0.00357871
  y_infinity = 1 / (1 + exp((V + 138.6) / 10.48))
  tau_y = 1 / (0.11885 * exp((V + 80) / 28.37) + 0.5623 * exp((V + 80) / (-14.19)))
  d(y)/dtime = (y_infinity - y) / tau_y
Component background_currents
  values: g_B_Na = 8.015e-05 microS, g_B_Ca = 3.24e-05 microS, g_B_K = 0.000138 microS, E_Ca = 65 millivolt
  i_B_Na = g_B_Na * (V - E_Na)
  i_B_Ca = g_B_Ca * (V - E_Ca)
  i_B_K = g_B_K * (V - E_K)
  i_B = i_B_Na + i_B_Ca + i_B_K
Component sodium_potassium_pump
  values: i_NaK_max = 0.08 nanoA, K_m_K = 1.5 millimolar, K_m_Na = 10 millimolar
  sigma = (exp(Na_o / 67.3) - 1) / 7
  i_NaK = i_NaK_max / (1 + 0.1245 * exp((-0.1) * V * F / (R * T)) + 0.0365 * sigma * exp((-V) * F / (R * T))) * K_o / (K_o + K_m_K) / (1 + (K_m_Na / Na_i)^1.5)
Component sarcolemmal_calcium_pump_current
  values: i_Ca_P_max = 0.004 nanoA
  i_Ca_P = i_Ca_P_max * Ca_i / (Ca_i + 0.0004)
Component Na_Ca_ion_exchanger_current
  values: K_NaCa = 9.984e-06 nanoA millimolar 4, d_NaCa = 0.0001 per millimolar4, gamma_NaCa = 0.5
  i_NaCa = K_NaCa * (Na_i^3 * Ca_o * exp(0.03743 * V * gamma_NaCa) - Na_o^3 * Ca_i * exp(0.03743 * V * (gamma_NaCa - 1))) / (1 + d_NaCa * (Ca_i * Na_o^3 + Ca_o * Na_i^3))
Component SR_Ca_release_channel
  values: v1 = 1800 per second, k_a_plus = 1.215e+13 per millimolar4 per second, k_a_minus = 576 per second, k_b_plus = 4.05e+09 per millimolar3 per second, k_b_minus = 1930 per second, k_c_plus = 100 per second, k_c_minus = 0.8 per second, P_O1 = 0.000432755, P_O2 = 6.06254e-10, P_C1 = 0.634823, P_C2 = 0.364747
  d(P_C1)/dtime = (-k_a_plus) * Ca_ss^4 * P_C1 + k_a_minus * P_O1
  d(P_O1)/dtime = k_a_plus * Ca_ss^4 * P_C1 - (k_a_minus * P_O1 + k_b_plus * Ca_ss^3 * P_O1 + k_c_plus * P_O1) + k_b_minus * P_O2 + k_c_minus * P_C2
  d(P_O2)/dtime = k_b_plus * Ca_ss^3 * P_O1 - k_b_minus * P_O2
  d(P_C2)/dtime = k_c_plus * P_O1 - k_c_minus * P_C2
  J_rel = v1 * (P_O1 + P_O2) * (Ca_JSR - Ca_ss)
Component SERCA2a_pump
  values: K_fb = 0.000168 millimolar, K_rb = 3.29 millimolar, Vmaxf = 0.04 millimolar per second, Vmaxr = 0.9 millimolar per second, K_SR = 1, N_fb = 1.2, N_rb = 1
  fb = (Ca_i / K_fb)^N_fb
  rb = (Ca_NSR / K_rb)^N_rb
  J_up = K_SR * (Vmaxf * fb - Vmaxr * rb) / (1 + fb + rb)
Component intracellular_and_SR_Ca_fluxes
  values: tau_tr = 0.0005747 second, tau_xfer = 0.0267 second, HTRPNCa = 0.13943 millimolar, LTRPNCa = 0.0051619 millimolar, HTRPN_tot = 0.14 millimolar, LTRPN_tot = 0.07 millimolar, k_htrpn_plus = 200000 per millimolar per second, k_htrpn_minus = 0.066 per second, k_ltrpn_plus = 40000 per millimolar per second, k_ltrpn_minus = 40 per second
  J_tr = (Ca_NSR - Ca_JSR) / tau_tr
  J_xfer = (Ca_ss - Ca_i) / tau_xfer
  J_HTRPNCa = k_htrpn_plus * Ca_i * (HTRPN_tot - HTRPNCa) - k_htrpn_minus * HTRPNCa
  d(HTRPNCa)/dtime = J_HTRPNCa
  J_LTRPNCa = k_ltrpn_plus * Ca_i * (LTRPN_tot - LTRPNCa) - k_ltrpn_minus * LTRPNCa
  d(LTRPNCa)/dtime = J_LTRPNCa
  J_trpn = J_HTRPNCa + J_LTRPNCa
Component intracellular_ion_concentrations
  values: Na_i = 10.7352 millimolar, Ca_i = 7.90135e-05 millimolar, K_i = 139.275 millimolar, Ca_ss = 8.73721e-05 millimolar, conc_clamp = 1, Ca_JSR = 0.0660795 millimolar, Ca_NSR = 0.0660074 millimolar, V_myo = 9.36e-06 micro litre, V_JSR = 5.6e-08 micro litre, V_NSR = 5.04e-07 micro litre, V_SS = 1.2e-09 micro litre, K_mCMDN = 0.00238 millimolar, K_mCSQN = 0.8 millimolar, K_mEGTA = 0.00015 millimolar, CMDN_tot = 0.05 millimolar, CSQN_tot = 15 millimolar, EGTA_tot = 10 millimolar
  beta_i = 1 / (1 + CMDN_tot * K_mCMDN / (K_mCMDN + Ca_i)^2 + EGTA_tot * K_mEGTA / (K_mEGTA + Ca_i)^2)
  beta_SS = 1 / (1 + CMDN_tot * K_mCMDN / (K_mCMDN + Ca_ss)^2)
  beta_JSR = 1 / (1 + CSQN_tot * K_mCSQN / (K_mCSQN + Ca_JSR)^2)
  d(Ca_i)/dtime = beta_i * (J_xfer - (J_up + J_trpn + (i_B_Ca - 2 * i_NaCa + i_Ca_P) / (2 * V_myo * F)))
  d(Na_i)/dtime = (-conc_clamp) * (i_Na + i_B_Na + i_NaCa * 3 + i_NaK * 3 + i_f_Na) / (V_myo * F)
  d(K_i)/dtime = (-conc_clamp) * (i_ss + i_B_K + i_t + i_K1 + i_f_K + i_NaK * (-2)) / (V_myo * F)
  d(Ca_ss)/dtime = beta_SS * (J_rel * V_JSR / V_SS - J_xfer * V_myo / V_SS - i_Ca_L / (2 * V_SS * F))
  d(Ca_JSR)/dtime = beta_JSR * (J_tr - J_rel)
  d(Ca_NSR)/dtime = J_up * V_myo / V_NSR - J_tr * V_JSR / V_NSR
Component standard_ionic_concentrations
  values: Na_o = 140 millimolar, Ca_o = 1.2 millimolar, K_o = 5.4 millimolar